Relations of Homo sapiens SHLD2P3 in Comparative Toxicogenomics Database, through Pathway Commons

SHLD2P3 is affected by acrylamide [PMID 32763439]; bisphenol A [PMID 29275510]; bisphenol F [PMID 33476716]; valproic acid [PMID 29154799].